Text mining of the figure suggests these Homo sapiens genes: PDK1, PTEN, TSC2, TSC1, RHEB, DEPTOR, EIF4B, RPS6, EEF2K, PDCD4, EEF2, MAF1, MT-TA

Caption: Schematic representation of mTORC1 signaling to the translational machinery. Growth factors and hormones stimulate mTORC1 by activating receptor tyrosine kinase (RTK) signaling via PI3K/AKT (light blue) and Ras/ERK (green) pathways. mTORC1 is also activated by amino acids via small Rag GTPases (aquamarine). Insufficient energy resources and hypoxia inactivate mTORC1 via the LKB1/AMPK pathway (purple) and REDD1 (brown), respectively. TSC1/2 (red) suppresses mTORC1 signaling by inhibiting GTPase activity of Rheb (red). mTORC1 modulates translation via the phosphorylation of downstream targets including 4E-BPs (olive), S6Ks (champagne), and their downstream effectors. In addition, mTORC1 stimulates ribosome biogenesis and tRNA synthesis by activating TIF-IA (gray) and inhibiting Maf1 (gray), respectively. mTOR, Deptor, and gβL (yellow) are found in both mTORC1 and mTORC2, whereas PRAS40 and Raptor are specific components of mTORC1 (pink). T bars represent inhibitory signals, whereas arrows indicate stimulatory signals. Abbreviations and detailed explanations are provided in the text.
Paper: Regulation of mRNA Translation by Signaling Pathways. Philippe P. Roux, et al. Cold Spring Harb Perspect Biol. 2012 Nov;4(11):a012252. PMC3536343, F1
Pathway figure: MTORC1 signaling to the translational machinery
